Glycan: (Gal)3 (GlcNAc)3 (LFuc)1
KEGG glycan G05771

Properties
- Mass: 1260.2
- Composition: (Gal)3 (GlcNAc)3 (LFuc)1

Cross-references
- CCSD
- GlyTouCan: G78251OV
- JCGGDB: JCGG-STR011909
